MNXR186431: reaction in the MetaNetX namespace

Reaction: 3,8'-Biflaviolin (MNXM1369808) + 2 Oxidized-ferredoxins (MNXM588581) + 2 H2O (WATER) = 2 Flaviolin (MNXM1372541) + 2 H(+) (MNXM1) + 2 Reduced-ferredoxins (MNXM681091) + O2 (MNXM735438)
Mass and charge balanced.

The same reaction in each source database:
- ModelSEED rxn45671: O2 + 2 H+ + 2 Flaviolin + 2 Reduced-ferredoxins = 2 H2O + 3,8'-Biflaviolin + 2 Oxidized-ferredoxins
